References for The Steroidal Cholapod/Cholaphane Receptor/Carrier (SCRC) Family (TC 2.B.33)

Cooper, J.A., S.T. Street, and A.P. Davis. (2014). A flexible solution to anion transport: powerful anionophores based on a cyclohexane scaffold. Angew Chem Int Ed Engl 53: 5609-5613.
Gale, P.A., J.T. Davis, and R. Quesada. (2017). Anion transport and supramolecular medicinal chemistry. Chem Soc Rev 46: 2497-2519.
Judd, L.W. and A.P. Davis. (2010). From cholapod to cholaphane transmembrane anion carriers: accelerated transport through binding site enclosure. Chem Commun (Camb) 46: 2227-2229.
McNally, B.A., A.V. Koulov, T.N. Lambert, B.D. Smith, J.B. Joos, A.L. Sisson, J.P. Clare, V. Sgarlata, L.W. Judd, G. Magro, and A.P. Davis. (2008). Structure-activity relationships in cholapod anion carriers: enhanced transmembrane chloride transport through substituent tuning. Chemistry 14: 9599-9606.